MNXR205837: reaction in the MetaNetX namespace

Reaction: INDOMETHACIN glucuronide [side 1] = INDOMETHACIN glucuronide [side 2]
Mass and charge balanced. Transport between compartments.
Compounds:
- INDOMETHACIN glucuronide (MNXM156792; chebi:184406), C25H24ClNO10, charge 0, SMILES COC1=CC2=C(C=C1)N(C(=O)C1=CC=C(Cl)C=C1)C(C)=C2CC(=O)O[C@@H]1O[C@H](C(=O)O)[C@@H](O)[C@H](O)[C@H]1O

The same reaction in each source database:
- VMH IMN_GLCt: Indomethacin Glucuronide [extracellular] => Indomethacin Glucuronide [cytosol]
- VMH IMN_GLCtex: Indomethacin Glucuronide [extracellular] => Indomethacin Glucuronide [periplasm]
